# probable transcriptional regulator (PA2334)

Organism: Pseudomonas aeruginosa PAO1
Location: Cytoplasmic
General function: regulation of transcription, DNA-templated
Specific function: sequence-specific DNA binding transcription factor activity

## Gene Ontology
Function: sequence-specific DNA binding transcription factor activity
Process: regulation of transcription, DNA-templated